Flowchart of the individual-level pathway score (iPS) approach
Revealing Prognosis-Related Pathways at the Individual Level by a Comprehensive Analysis of Different Cancer Transcription Data. Jingya Fang, et al. Genes (Basel). 2020 Nov;11(11):1281. PMC7692404, F1

Flowchart of the individual-level pathway score (iPS) approach. (a) For a group of normal samples, compute the correlations, i.e., the (the Pearson correlation coefficient () of an edge in each pathway with n samples) of each edge in the pathway based on expression data. Then, a new individual sample d is added to the group, and the new correlation of each edge in the pathways is calculated in the same way by the of the combined data. (b) The pathway-based differential correlation is calculated by the difference of the corresponding edge in terms of , i.e., = − for each edge. The sum of all edges, the value, is obtained for each pathway. (c) iPS is defined as an individual pathway-based score that can quantify the correlation perturbation of each pathway in each sample. Finally, analyses of distribution, classification, survival, and prognosis are performed.

Candidate Homo sapiens genes, from OCR of the figure and alias matching: CRYGD, ANAPC2, ANAPC11, ANAPC1, CDC16, CDC27, CDC23, ANAPC5, ANAPC10, ANAPC15, ANAPC13, CDC26, ANAPC16, ANAPC7, ANAPC4, BCR, IGKV3D-20, SLC27A4, ISYNA1
